SynGO synapse annotation of MDGA1
GO-CAM causal activity model. Organism: Homo sapiens.
Rationale: Fig.1: "Analysis of MDGA1-NL interaction using cell-surface binding assays" Fig.3: "MDGA knockdown increases inhibitory synapse density in an NL2-dependent manner in cultured neurons" Fig.4: "MDGA1 overexpression decreases inhibitory, but not excitatory, synaptic transmission in cultured cortical neurons" Fig.5: "MDGA1 cis expression inhibits NL2 activity in artificial synapse-formation assays and cell-adhesion assays" Coclusion: MDGA1 is a cis-interactor with NL2 and negatively affects its transsynaptic adhesion to neurexin and its ability to induce presynapse assembly.. Experimental description: - "Cultured hippocampal neurons were prepared from embryonic day 18 (E18) rat r mouse brain as described previously (2)." - "pGW1-MDGA1 encodes full-length human MDGA1 cloned (amino acids 1-955) "

Annotated activities:
1. activity of MDGA1 [PMID 28641112]
   part of: regulation of synaptic membrane adhesion (occurs in GABA-ergic synapse (part of hippocampal formation)) [PMID 28641112]

Gene products: MDGA1